5730416F02Rik (MGI:MGI:1917800)
Organism: Mus musculus
Type: Gene Ontology causal activity model

Annotated activities:
- 5730416F02Rik acts causally upstream of or within response to wounding [PMID 24917243]